PreQ1 regulon
Haemophilus ducreyi 35000HP, RegPrecise 3

Biological process: Queuosine biosynthesis
Effector: Pre-queuosine1
Regulator family: RF00522
Regulog: PreQ1 - Pasteurellales
Regulator type: RNA regulatory element
Size: 3 genes in 1 operons
Method: comparative genomics reconstruction; positions are relative to the first gene's start codon

Regulated operons:
Operon queC-queD-queE
  Element: TCGTGGTTCGAAAAC... at -65 (score 18.2)
  queC (HD0558): Queuosine Biosynthesis QueC ATPase
  queD (HD0557): Queuosine biosynthesis QueD, PTPS-I
  queE (HD0556): Queuosine Biosynthesis QueE Radical SAM
